Relations of Homo sapiens all-trans-retinyl palmitate in HumanCyc, through Pathway Commons
These relations were computed from reaction records, so a cited paper may support only one of the underlying steps.

all-trans-retinyl palmitate is used to produce all-trans-retinol [PMID 8017323, 10769148, 16741517, 17603008, 18639528, 19181555 and 2 more]; hexadecanoate [PMID 16741517, 17603008, 19181555]; retinol.